sulfolactate degradation III (MetaCyc pathway; reactions matched in BKMS-react)

- L-cysteate sulfo-lyase (EC 4.4.1.25): L-cysteate + H2O = hydrogensulfite + pyruvate + NH3
   note: natural substrates
   ids: KEGG R07634; MetaCyc 4.4.1.25-RXN; BRENDA BR48705
- aspartate transaminase (EC 2.6.1.1) [Homo sapiens GOT1L1, GOT1, GOT2; Mus musculus Got1l1, Got1, Got2; Saccharomyces cerevisiae S288C AAT2, AAT1; Escherichia coli K-12 aspC; Arabidopsis thaliana ASP1, ASP2, ASP3, ASP4, ASP5, PAT; Bacillus subtilis subsp. subtilis str. 168 aspB, yhdR]: L-cysteate + 2-oxoglutarate = 3-sulfopyruvate + L-glutamate
   note: Evidence suggests that in mammals mitochondrial aspartate aminotransferase (EC 2.6.1.1) catalyzes this reaction in the degradation of |FRAME: PHE| |CITS: [4623131] [16640556] [17442055]|.  Some bacteria that degrade |FRAME: CPD-11799| possess a cysteate aminotransferase, which is presumed to be identical to EC 2.6.1.1 |CITS: [19581363]|.; natural substrates
   ids: KEGG R02433; MetaCyc RXN-11737; BRENDA BS423733
-  (EC 1.1.1): 3-sulfolactate + oxidized electron carrier = 3-sulfopyruvate + reduced two electron carrier
   note: natural substrates, generic
   ids: MetaCyc RXN-11738
Gene names in square brackets are Swiss-Prot proteins with that EC number.